MNXR145708: reaction in the MetaNetX namespace

Reaction: formate (MNXM39) + mycothiol (MNXM726899) = Mycothiol conjugated aldehyde (MNXM97253) + H2O (WATER)
Not balanced or not checked.
Compounds:
- formate (MNXM39; chebi:15740), CHO2, charge -1, SMILES [H]C(=O)[O-]
- mycothiol (MNXM726899; chebi:16768), C17H30N2O12S, charge 0, SMILES CC(=O)N[C@@H](CS)C(=O)N[C@H]1[C@@H](O[C@@H]2[C@H](O)[C@H](O)[C@@H](O)[C@H](O)[C@H]2O)O[C@H](CO)[C@@H](O)[C@@H]1O
- Mycothiol conjugated aldehyde (MNXM97253; biggM:mshfaldox)
- H2O (WATER; mnx:WATER), H2O, charge 0, SMILES [H]O[H]

The same reaction in each source database:
- BiGG MSHOXH: Formate + H+ + Mycothiol (reduced) = H2O H2O + Mycothiol conjugated aldehyde
